Organism: Homo sapiens
EC: 3.6.3.44

Function
Energy-dependent efflux pump responsible for decreased drug accumulation in multidrug-resistant cells

Transport
Etoposide: Liver => Nucleus; transporter in Cell Membrane
Etoposide [Liver, Cytoplasm] + Water [Liver, Cytoplasm] + Adenosine triphosphate [Liver, Cytoplasm] => Etoposide [Extracellular Space] + Phosphate [Liver, Cytoplasm] + Adenosine diphosphate [Liver, Cytoplasm]; enzyme in Liver, Hepatocyte, Cell Membrane

Enzyme or complex: Multidrug resistance protein 1 (ABCB1, UniProt P08183)